MNXR122329: reaction in the MetaNetX namespace

Reaction: fagopyritol B2 (MNXM11546) + a D-galactoside (MNXM737971) = fagopyritol B3 (MNXM1368700)
Not balanced or not checked.
Compounds:
- fagopyritol B2 (MNXM11546; metacycM:CPD-8254), C18H32O16, charge 0, SMILES OC[C@H]1O[C@H](OC[C@H]2O[C@H](O[C@H]3[C@@H](O)[C@H](O)[C@H](O)[C@@H](O)[C@@H]3O)[C@H](O)[C@@H](O)[C@H]2O)[C@H](O)[C@@H](O)[C@H]1O
- a D-galactoside (MNXM737971; metacycM:Galactosides), C6H11O6*, charge 0, SMILES [*]OC1O[C@H](CO)[C@H](O)[C@H](O)[C@H]1O
- fagopyritol B3 (MNXM1368700; metacycM:CPD-8255), C24H42O21, charge 0, SMILES OC[C@H]1O[C@H](OC[C@H]2O[C@H](OC[C@H]3O[C@H](O[C@H]4[C@@H](O)[C@H](O)[C@H](O)[C@@H](O)[C@@H]4O)[C@H](O)[C@@H](O)[C@H]3O)[C@H](O)[C@@H](O)[C@H]2O)[C@H](O)[C@@H](O)[C@H]1O

The same reaction in each source database:
- MetaCyc RXN-8437: fagopyritol B2 + a D-galactoside => fagopyritol B3
